One subsystem of Published model iPP668, a genome-scale metabolic model of an organism that the file does not name: 32 reactions.
The model file names no subsystems; reactions are grouped by the subsystem or pathway that their identifiers have in BiGG, VMH, KEGG or MetaCyc, so a group may be only a fragment of its pathway.

1. L 4 hydroxyglutamate semialdehyde dehydrogenase  mitochondrial, EC 1.2.1, 1.2.1.88
   4hglusa + h2o + nad <-> e4hglu + 2 h + nadh  (mitochondria)

2. L erythro 4 Hydroxyglutamate2 oxoglutarate aminotransferase  mitochondrial, EC 2.6.1.23
   akg + e4hglu -> 4h2oglt + glu-L  (mitochondria)

3. Acteylornithine transaminase  irreversible  mitochondrial, EC 2.6.1.11
   acg5sa + glu-L -> acorn + akg  (mitochondria)

4. Ornithine transacetylase  irreversible  mitochondrial, EC 2.3.1.35
   acorn + glu-L -> acglu + orn  (mitochondria)

5. Acetylglutamate kinase  mitochondrial, EC 2.7.2.8
   acglu + atp -> acg5p + adp  (mitochondria)

6. Adenosylmethionine decarboxylase, EC 4.1.1.50
   amet + h -> ametam + co2  (cytoplasm)

7. Spermidine synthase, EC 2.5.1.16
   ametam + ptrc -> 5mta + h + spmd  (cytoplasm)

8. 5  methylthioadenosine phosphorylase, EC 2.4.2.28
   5mta + pi -> 5mdr1p + ade  (cytoplasm)

9. 5-methylthioribose-1-phosphate isomerase, EC 5.3.1.23
   5mdr1p <-> 5mdru1p  (cytoplasm)

10. 5-Methylthio-5-deoxy-D-ribulose 1-phosphate dehydratase, EC 4.2.1.109
   5mdru1p -> dkmpp + h2o  (cytoplasm)

11. 2 3 diketo 5 methylthio 1 phosphopentane degradation reaction
   dkmpp + 3 h2o -> 2kmb + for + 6 h + pi  (cytoplasm)

12. 2-keto-4-methylthiobutyrate transamination, EC 2.6.1.5, 2.6.1.57
   2kmb + glu-L -> akg + met-L  (cytoplasm)

13. 4-aminobutyrate transaminase, EC 2.6.1.19
   4abut + akg -> glu-L + sucsal  (cytoplasm)

14. Glutamate 5-kinase, EC 2.7.2.11
   atp + glu-L -> adp + glu5p  (cytoplasm)

15. Glutamate-5-semialdehyde dehydrogenase, EC 1.2.1.41
   glu5p + h + nadph -> glu5sa + nadp + pi  (cytoplasm)

16. Glutamate 5 semialdehyde dehydrogenase, EC 1.2.1.41
   glu5p + h + nadh -> glu5sa + nad + pi  (cytoplasm)

17. Succinate-semialdehyde dehydrogenase (NADP), EC 1.2.1.16, 1.2.1.79
   h2o + nadp + sucsal -> 2 h + nadph + succ  (cytoplasm)

18. L erythro 4 Hydroxyglutamate2 oxoglutarate aminotransferase, EC 2.6.1.23
   akg + e4hglu -> 4h2oglt + glu-L  (cytoplasm)

19. Ornithine transaminase, EC 2.6.1.13
   akg + orn -> glu5sa + glu-L  (cytoplasm)

20. Deoxyhypusine synthase  cytosolicmitochondrial
   h2o [cytoplasm] + q6 [mitochondria] + spmd [cytoplasm] -> 13dampp [cytoplasm] + 4abutn [cytoplasm] + q6h2 [mitochondria]

21. GUANIDINOBUTANAMIDE-NH3-RXN, EC 3.5.1.4
   4gudbd + h2o -> 4gudbutn + nh4  (cytoplasm)

22. Argininosuccinate lyase, EC 4.3.2.1
   argsuc <-> arg-L + fum  (cytoplasm)

23. Carbamoyl-phosphate synthase (glutamine-hydrolysing), EC 6.3.5.5
   2 atp + gln-L + h2o + hco3 -> 2 adp + cbp + glu-L + 2 h + pi  (cytoplasm)

24. L erythro 4 Hydroxyglutamate2 oxoglutarate aminotransferase  peroxisomal, EC 2.6.1.23
   akg + e4hglu -> 4h2oglt + glu-L  (glyoxysome)

25. L hydroxyproline reductase  NAD, EC 1.5.1.12, 1.5.1.2
   1p3h5c + 2 h + nadh -> 4hpro-LT + nad  (cytoplasm)

26. L hydroxyproline reductase  NADP, EC 1.5.1.12, 1.5.1.2
   1p3h5c + 2 h + nadph -> 4hpro-LT + nadp  (cytoplasm)

27. L hydroxyproline dehydrogenase  NAD   mitochondrial, EC 1.5.1.12, 1.5.1.2
   4hpro-LT + nad -> 1p3h5c + 2 h + nadh  (mitochondria)

28. L 1 pyrroline 3 hydroxy 5 carboxylate dehydrogenase, EC 1.2.1.88, 1.5.1, 1.5.1.12
   1p3h5c + 2 h2o + nad -> e4hglu + h + nadh  (mitochondria)

29. L hydroxyproline dehydrogenase  NADP   mitochondrial, EC 1.5.1.12, 1.5.1.2
   4hpro-LT + nadp -> 1p3h5c + 2 h + nadph  (mitochondria)

30. Ornithine Decarboxylase, EC 4.1.1.17
   h + orn -> co2 + ptrc  (cytoplasm)

31. Pyrroline-5-carboxylate reductase, EC 1.5.1.2
   1pyr5c + 2 h + nadph -> nadp + pro-L  (cytoplasm)

32. Proline oxidase  NAD   mitochondrial, EC 1.5.1.2, 1.5.99.8
   nad + pro-L -> 1pyr5c + 2 h + nadh  (mitochondria)

Subsystem: Arginine and proline metabolism